Organism: Homo sapiens
Source: UbiBrowser, known E3 ligase substrates

Substrates (48):
- TRAF6 (TNF receptor associated factor 6)
- IRAK1 (interleukin 1 receptor associated kinase 1): PMID 18347055
- MYD88 (MYD88 innate immune signal transduction adaptor): PMID 29395066
- NTRK1 (neurotrophic receptor tyrosine kinase 1)
- TGFBR1 (transforming growth factor beta receptor 1): PMID 25622187
- MAP3K11 (mitogen-activated protein kinase kinase kinase 11): PMID 23172226
- YAP1 (Yes1 associated transcriptional regulator): PMID 38583649
- IL33R (interleukin 33 receptor): PMID 35238669
- HIF1A (hypoxia inducible factor 1 subunit alpha): PMID 23722539
- RUSC1 (RUN and SH3 domain containing 1): PMID 19365808
- PINK1 (PTEN induced kinase 1): PMID 23885119
- NR2C2 (nuclear receptor subfamily 2 group C member 2): PMID 18758450
- TICAM1 (TIR domain containing adaptor molecule 1): PMID 20047764
- PSEN1 (presenilin 1): PMID 23707529
- MST1 (macrophage stimulating 1): PMID 30673917
- ULK1 (unc-51 like autophagy activating kinase 1): PMID 23524951
- CTNNB1 (catenin beta 1): PMID 30806153
- LGALS3BP (galectin 3 binding protein): PMID 31404116
- AKT1 (AKT serine/threonine kinase 1): PMID 22199232
- RIPK2 (receptor interacting serine/threonine kinase 2): PMID 17947236
- AKT2 (AKT serine/threonine kinase 2): PMID 22199232
- RSAD2 (radical S-adenosyl methionine domain containing 2): PMID 30872404
- IRF5 (interferon regulatory factor 5): PMID 18824541
- PSEN2 (presenilin 2): PMID 23707529
- ZNF274 (zinc finger protein 274): PMID 16252010
- DNA2 (DNA replication helicase/nuclease 2): PMID 31216032
- BIRC3 (baculoviral IAP repeat containing 3): PMID 19898473
- IRF7 (interferon regulatory factor 7): PMID 21183682
- IKBKG (inhibitor of nuclear factor kappa B kinase regulatory subunit gamma): PMID 20529958
- MALT1 (MALT1 paracaspase): PMID 15125833
- MAP1LC3B (microtubule associated protein 1 light chain 3 beta): PMID 30806153
- FHL2 (four and a half LIM domains 2): PMID 18768464
- PRMT5 (protein arginine methyltransferase 5): PMID 37173967
- ECSIT (ECSIT signaling integrator): PMID 32296023
- MAP3K7 (mitogen-activated protein kinase kinase kinase 7): PMID 19043203
- LAT (linker for activation of T cells): PMID 23514740
- BECN1 (beclin 1): PMID 20501938
- STAT6 (signal transducer and activator of transcription 6): PMID 33017719
- LGMN (legumain): PMID 24610907
- NGFR (nerve growth factor receptor): PMID 19012753
- PARK7 (Parkinsonism associated deglycase): PMID 20634198
- HK2 (hexokinase 2): PMID 28980855
- ITGB3BP (integrin subunit beta 3 binding protein): PMID 16252010
- SNCA (synuclein alpha): PMID 20634198
- HNRNPA1 (heterogeneous nuclear ribonucleoprotein A1): PMID 28024152
- HSPA4 (heat shock protein family A (Hsp70) member 4): PMID 14702098
- PIK3CA (phosphatidylinositol-4,5-bisphosphate 3-kinase catalytic subunit alpha): PMID 29729098
- MTOR (mechanistic target of rapamycin kinase): PMID 23911927

E3 family: RING
E3 ubiquitin ligase: TRAF6 (TNF receptor associated factor 6)
